FGFR1 (fibroblast growth factor receptor 1)
Signalling relations curated in SPIKE. Organism: Homo sapiens.

Member of: FGFR (family)
Upstream: MIR424 inhibits (-) FGFR1. Luciferase activity assay [Mouillet 2010, PMID 20065103]
Upstream: E2F4 inhibits (-) FGFR1 by transcription regulation. Generated from Curie catalysis cre1123 and reaction () [Calzone 2008, PMID 18319725]
Upstream: MYC inhibits (-) FGFR1 by transcription regulation. MYC putative target genes [Zeller 2006, PMID 17093053]
Upstream: E2F1 activates (+) FGFR1 by transcription regulation [Kanai 2009, PMID 19303924]
Downstream: FGFR1 regulates (effect not stated) SNAI1 by indirect. Extracted automatically from Kegg XML filespath:hsa04520
Downstream: FGFR1 inhibits (-) CTNNB1. Extracted automatically from Kegg XML filespath:hsa04520
Interacts with: CTNNB1 (IP) [PMID 11401320]; SHC1 (IP) [PMID 16713569]; ERBB3 [PMID 16273093]; FDPS (IP) [PMID 16713569]; BNIP2 (IP) [PMID 16189514]; FGF2 (Y2H) [PMID 17145710]; PIK3R2 (Y2H) [PMID 15117958]; PIK3R1 (Y2H) [PMID 15117958]; PLCG1 [PMID 19665973]; CDH1 (IP) [PMID 11401320]; KPNB1 (IP) [PMID 16713569]; FRS2 (IP) [PMID 16189514]; GRB2 (IP) [PMID 16713569]; FGF1 (IP) [PMID 16189514]